MNXR164052: reaction in the MetaNetX namespace

Reaction: UDP (MNXM1102128) + H(+) (MNXM1) + 3-(4-hydroxyphenyl)-1-{2,4,6-trihydroxy-3,5-bis(2S,3R,4R,5S,6R)[3,4,5-trihydroxy-6-(hydroxymethyl)oxan-2-yl]phenyl}propan-1-one (MNXM745804) = UDP-alpha-D-glucose (MNXM1364019) + nothofagin (MNXM64992)
Mass and charge balanced.
Compounds:
- UDP (MNXM1102128; chebi:58223), C9H11N2O12P2, charge -3, SMILES O=C1C=CN([C@@H]2O[C@H](COP(=O)([O-])OP(=O)([O-])[O-])[C@@H](O)[C@H]2O)C(=O)N1
- H(+) (MNXM1; mnx:PROTON), H, charge 1, SMILES [H+]
- 3-(4-hydroxyphenyl)-1-{2,4,6-trihydroxy-3,5-bis(2S,3R,4R,5S,6R)[3,4,5-trihydroxy-6-(hydroxymethyl)oxan-2-yl]phenyl}propan-1-one (MNXM745804; chebi:139415), C27H34O15, charge 0, SMILES O=C(CCC1=CC=C(O)C=C1)C1=C(O)C([C@@H]2O[C@H](CO)[C@@H](O)[C@H](O)[C@H]2O)=C(O)C([C@@H]2O[C@H](CO)[C@@H](O)[C@H](O)[C@H]2O)=C1O
- UDP-alpha-D-glucose (MNXM1364019; chebi:58885), C15H22N2O17P2, charge -2, SMILES O=C1C=CN([C@@H]2O[C@H](COP(=O)([O-])OP(=O)([O-])O[C@H]3O[C@H](CO)[C@@H](O)[C@H](O)[C@H]3O)[C@@H](O)[C@H]2O)C(=O)N1
- nothofagin (MNXM64992; metacycM:CPD-20010), C21H24O10, charge 0, SMILES O=C(CCC1=CC=C(O)C=C1)C1=C(O)C([C@@H]2O[C@H](CO)[C@@H](O)[C@H](O)[C@H]2O)=C(O)C=C1O
EC numbers: 2.4.1

The same reaction in each source database:
- MetaCyc RXN-18725: UDP-alpha-D-glucose + nothofagin => 3',5'-di-C-glucosylphloretin + UDP + H+
- ModelSEED rxn45020: UDP-glucose + 3'-C-glucosylphloretin = UDP + 3',5'-di-C-glucosylphloretin
